MNXR118595: hexanoyl-CoA dehydrogenase

Reaction: hexanoyl-CoA (MNXM1103616) + an oxidized electron-transfer flavoprotein (MNXM53428) = (2E)-hexenoyl-CoA (MNXM1104717) + a reduced electron-transfer flavoprotein (MNXM2229)
Not balanced or not checked.
Compounds:
- hexanoyl-CoA (MNXM1103616; chebi:62620), C27H42N7O17P3S, charge -4, SMILES CCCCCC(=O)SCCNC(=O)CCNC(=O)[C@H](O)C(C)(C)COP(=O)([O-])OP(=O)([O-])OC[C@H]1O[C@@H](N2C=NC3=C2N=CN=C3N)[C@H](O)[C@@H]1OP(=O)([O-])[O-]
- an oxidized electron-transfer flavoprotein (MNXM53428; metacycM:ETF-Oxidized), C13H10N4O2*, charge -1, SMILES [*]CN1C2=CC(C)=C(C)C=C2N=C2C(=O)[N-]C(=O)N=C21
- (2E)-hexenoyl-CoA (MNXM1104717; chebi:62077), C27H40N7O17P3S, charge -4, SMILES CCC/C=C/C(=O)SCCNC(=O)CCNC(=O)[C@H](O)C(C)(C)COP(=O)([O-])OP(=O)([O-])OC[C@H]1O[C@@H](N2C=NC3=C2N=CN=C3N)[C@H](O)[C@@H]1OP(=O)([O-])[O-]
- a reduced electron-transfer flavoprotein (MNXM2229; metacycM:ETF-Reduced), C13H13N4O2*, charge 0, SMILES [*]CN1C2=C(C=C(C)C(C)=C2)NC2=C1NC(=O)NC2=O
EC numbers: 1.3.8.7 (medium-chain acyl-CoA dehydrogenase)

The same reaction in each source database:
- MetaCyc RXN-14278 (hexanoyl-CoA dehydrogenase): hexanoyl-CoA + an oxidized electron-transfer flavoprotein + H+ => (2E)-hex-2-enoyl-CoA + a reduced electron-transfer flavoprotein
- ModelSEED rxn42295 (hexanoyl-CoA dehydrogenase): H+ + Hexanoyl-CoA + ETF-Oxidized = (2E)-Hexenoyl-CoA + ETF-Reduced
